Ro 25-6981
Rattus norvegicus, Comparative Toxicogenomics Database, MeSH C109643

Ro 25-6981 results in decreased activity of protein:
- Grin2b (PMID 29982505)

Effects on cell and tissue processes:
- Ro 25-6981 affects the reaction [JZL195 affects excitatory postsynaptic potential], in Hippocampus (PMID 29432698)
- Ro 25-6981 inhibits the reaction [cyclohexyl carbamic acid 3'-carbamoylbiphenyl-3-yl ester inhibits the reaction [Dronabinol results in increased negative regulation of long-term synaptic potentiation]], in Dentate Gyrus, Perforant Pathway (PMID 29982505)
- Ro 25-6981 results in increased negative regulation of long-term synaptic potentiation, in Dentate Gyrus, Perforant Pathway (PMID 29982505)
